Naproxen
Canis lupus familiaris, Comparative Toxicogenomics Database, MeSH D009288

Effects on cell and tissue processes:
- Naproxen results in increased apoptotic process, in Madin Darby Canine Kidney Cells (PMID 25636639)
- 2,5-di-tert-butylhydroquinone inhibits the reaction [[Naproxen affects cellular calcium ion homeostasis] which results in increased abundance of Calcium], in Madin Darby Canine Kidney Cells (PMID 25636639)
- Naproxen affects cellular calcium ion homeostasis, in Madin Darby Canine Kidney Cells (PMID 25636639)
- [Naproxen affects cellular calcium ion homeostasis] which results in increased abundance of Calcium, in Madin Darby Canine Kidney Cells (PMID 25636639)
- Nifedipine inhibits the reaction [[Naproxen affects cellular calcium ion homeostasis] which results in increased abundance of Calcium], in Madin Darby Canine Kidney Cells (PMID 25636639)
- Thapsigargin inhibits the reaction [[Naproxen affects cellular calcium ion homeostasis] which results in increased abundance of Calcium], in Madin Darby Canine Kidney Cells (PMID 25636639)
- Naproxen results in decreased cellular metabolic process, in Madin Darby Canine Kidney Cells (PMID 25636639)
